Pyy
Organism: Rattus norvegicus
Protein name: Peptide YY

Receptors in cell-cell communication lists:
1. Npy1r (Neuropeptide Y receptor type 1): listed by ConnectomeDB2025; inferred from the human pair; PMID 12665544
2. Npy2r: listed by ConnectomeDB2025; PMID 11408607, 7592910, 8632753
3. Npy4r (Neuropeptide Y receptor type 4): listed by ConnectomeDB2025; inferred from the human pair; PMID 7592911
4. Npy5r (Neuropeptide Y receptor type 5): listed by ConnectomeDB2025; inferred from the human pair; PMID 12665544